Clozapine
Aedes aegypti, Comparative Toxicogenomics Database, MeSH D003024

Interactions in context:
- Clozapine inhibits the reaction [Dopamine results in increased activity of DOP1R2 protein] (PMID 22292096)
- Clozapine inhibits the reaction [[Dopamine results in increased activity of DOP1R2 protein] which results in increased abundance of Cyclic AMP] (PMID 22292096)
